Regulator: TRIB3
Type: protein
Organism: Homo sapiens
Identifier: Q96RU7
Protein name: Tribbles homolog 3

Targets:
TRIB3 up-regulates the activity of COP1 by binding. PMID 16794074
TRIB3 destabilizes ACACA by binding. PMID 16794074
TRIB3 destabilizes ACACB by binding. PMID 16794074
TRIB3 down-regulates the activity of AKT (protein family) by binding. PMID 12791994
TRIB3 down-regulates the activity of AKT1 by binding. PMID 12791994